L-tryptophan degradation via kynurenine pathway in Burkholderia ambifaria (strain MC40-6)

Class: Amino-acid degradation

Sub-pathway: L-kynurenine from L-tryptophan
Step 1 of 2: Tryptophan 2,3-dioxygenase, gene kynA (BamMC406_2498), UniProt B1YVH2, EC 1.13.11.11
  L-tryptophan + O2 = N-formyl-L-kynurenine [RHEA:24536]
  Cofactors: heme
  Function: Heme-dependent dioxygenase that catalyzes the oxidative cleavage of the L-tryptophan (L-Trp) pyrrole ring and converts L-tryptophan to N-formyl-L-kynurenine. Catalyzes the oxidative cleavage of the indole moiety.
  Evidence for the pathway: by sequence model
Step 2 of 2: Kynurenine formamidase, gene kynB (BamMC406_2496), UniProt B1YVH0, EC 3.5.1.9
  N-formyl-L-kynurenine + H2O = L-kynurenine + formate + H(+) [RHEA:13009]
  Cofactors: Zn(2+)
  Function: Catalyzes the hydrolysis of N-formyl-L-kynurenine to L-kynurenine, the second step in the kynurenine pathway of tryptophan degradation.
  Evidence for the pathway: by sequence model
